Organism: Shewanella putrefaciens (strain CN-32 / ATCC BAA-453)

Member: Phosphomethylpyrimidine synthase, gene thiC (Sputcn32_1922), UniProt A4Y6R2, EC 4.1.99.17
  5-amino-1-(5-phospho-beta-D-ribosyl)imidazole + S-adenosyl-L-methionine = 4-amino-2-methyl-5-(phosphooxymethyl)pyrimidine + CO + 5'-deoxyadenosine + formate + L-methionine + 3 H(+) [RHEA:24840]
  Cofactors: [4Fe-4S] cluster
  Evidence for the pathway: by sequence model
Member: Thiazole synthase, gene thiG (Sputcn32_1926), UniProt A4Y6R6, EC 2.8.1.10
  [ThiS sulfur-carrier protein]-C-terminal-Gly-aminoethanethioate + 2-iminoacetate + 1-deoxy-D-xylulose 5-phosphate = [ThiS sulfur-carrier protein]-C-terminal Gly-Gly + 2-[(2R,5Z)-2-carboxy-4-methylthiazol-5(2H)-ylidene]ethyl phosphate + 2 H2O + H(+) [RHEA:26297]
  Location: Cytoplasm
  Function: Catalyzes the rearrangement of 1-deoxy-D-xylulose 5-phosphate (DXP) to produce the thiazole phosphate moiety of thiamine. Sulfur is provided by the thiocarboxylate moiety of the carrier protein ThiS. In vitro, sulfur can be provided by H(2)S.
  Evidence for the pathway: by sequence model
Member: tRNA sulfurtransferase, gene thiI (Sputcn32_1280), UniProt A4Y4X5, EC 2.8.1.4
  [ThiI sulfur-carrier protein]-S-sulfanyl-L-cysteine + a uridine in tRNA + 2 reduced [2Fe-2S]-[ferredoxin] + ATP + H(+) = [ThiI sulfur-carrier protein]-L-cysteine + a 4-thiouridine in tRNA + 2 oxidized [2Fe-2S]-[ferredoxin] + AMP + diphosphate [RHEA:24176]
  [ThiS sulfur-carrier protein]-C-terminal Gly-Gly-AMP + S-sulfanyl-L-cysteinyl-[cysteine desulfurase] + AH2 = [ThiS sulfur-carrier protein]-C-terminal-Gly-aminoethanethioate + L-cysteinyl-[cysteine desulfurase] + A + AMP + 2 H(+) [RHEA:43340]
  Location: Cytoplasm
  Function: Catalyzes the ATP-dependent transfer of a sulfur to tRNA to produce 4-thiouridine in position 8 of tRNAs, which functions as a near-UV photosensor. Also catalyzes the transfer of sulfur to the sulfur carrier protein ThiS, forming ThiS-thiocarboxylate. This is a step in the synthesis of thiazole, in the thiamine biosynthesis pathway. The sulfur is donated as persulfide by IscS.
  Evidence for the pathway: by sequence model

Pathway: thiamine diphosphate biosynthesis (cofactor biosynthesis) in Shewanella putrefaciens (strain CN-32 / ATCC BAA-453).
